Pyridoxine 5'-phosphate biosynthesis in Coxiella burnetii (strain RSA 493 / Nine Mile phase I)

Class: Cofactor biosynthesis

Sub-pathway: pyridoxine 5'-phosphate from D-erythrose 4-phosphate
Step 2 of 5: Erythronate-4-phosphate dehydrogenase, gene pdxB (CBU_1812), UniProt Q83AR8, EC 1.1.1.290
  4-phospho-D-erythronate + NAD(+) = (R)-3-hydroxy-2-oxo-4-phosphooxybutanoate + NADH + H(+) [RHEA:18829]
  Location: Cytoplasm
  Evidence for the pathway: by sequence model
Step 3 of 5: Phosphoserine aminotransferase, gene serC (CBU_0525), UniProt Q83E12, EC 2.6.1.52
  O-phospho-L-serine + 2-oxoglutarate = 3-phosphooxypyruvate + L-glutamate [RHEA:14329]
  4-(phosphooxy)-L-threonine + 2-oxoglutarate = (R)-3-hydroxy-2-oxo-4-phosphooxybutanoate + L-glutamate [RHEA:16573]
  Cofactors: pyridoxal 5'-phosphate
  Location: Cytoplasm
  Function: Catalyzes the reversible conversion of 3-phosphohydroxypyruvate to phosphoserine and of 3-hydroxy-2-oxo-4-phosphonooxybutanoate to phosphohydroxythreonine.
  Evidence for the pathway: by sequence model
Step 5 of 5: Pyridoxine 5'-phosphate synthase, gene pdxJ (CBU_1494), UniProt Q83BL1, EC 2.6.99.2
  3-amino-2-oxopropyl phosphate + 1-deoxy-D-xylulose 5-phosphate = pyridoxine 5'-phosphate + phosphate + 2 H2O + H(+) [RHEA:15265]
  Location: Cytoplasm
  Evidence for the pathway: by sequence model
